PLCG2 (Homo sapiens): relations recorded in PhosphoSitePlus

PLCG2 has its phosphorylation controlled by BTK [PMID 11606584, 12181444, 12780340, 12952950, 14656219, 15144186 and 37 more]; FYN [PMID 1708307, 8657103, 11507089, 11606584, 12181444, 12780340 and 28 more]; HCK [PMID 12952950, 15184383, 15509800, 15592455, 16497976, 17239630 and 18 more]; LCK [PMID 1708307, 8657103, 11507089, 11606584, 12181444, 12780340 and 41 more]; SRC [PMID 11606584, 12181444, 12780340, 14656219, 15144186, 15184383 and 24 more]; SYK [PMID 1708307, 8657103, 11507089, 11606584, 12181444, 12461567 and 28 more]; TRPM7 [PMID 22759789].
PLCG2 has its state changed by BTK [PMID 1550550, 2011584, 11606584, 12181444, 12780340, 12952950 and 40 more]; FYN [PMID 1374684, 1381348, 1708307, 2466336, 2833705, 7517665 and 173 more]; HCK [PMID 1374684, 1381348, 2466336, 2833705, 7517665, 7543144 and 159 more]; LCK [PMID 1374684, 1381348, 1708307, 2466336, 2833705, 7517665 and 186 more]; SRC [PMID 1374684, 1381348, 2466336, 2833705, 7517665, 7543144 and 165 more]; SYK [PMID 1374684, 1381348, 1550550, 1708307, 2011584, 2466336 and 171 more].